Enzyme: coenzyme F420 oxidoreductase (ferredoxin)
EC 1.5.7.2
Class: Oxidoreductases > Acting on the CH-NH group of donors > With an iron-sulfur protein as acceptor
Systematic name: coenzyme F420:ferredoxin oxidoreductase
Also called: Fd:F420 oxidoreductase; FpoF protein; ferredoxin:F420 oxidoreductase

[Reaction]
- reduced coenzyme F420 + 2 oxidized ferredoxin = oxidized coenzyme F420 + 2 reduced ferredoxin + 2 H+

[Reactions in KEGG]
- Reduced coenzyme F420 + 2 Oxidized ferredoxin <=> Coenzyme F420 + 2 Reduced ferredoxin + 2 H+ (R10603)

[Substrates]
- reduced coenzyme F420; oxidized ferredoxin

[Products]
- oxidized coenzyme F420; reduced ferredoxin; H+

[Comment]
- The enzyme from the archaeon Methanosarcina mazei contains iron-sulfur centres and FAD.

[Orthologs]
- F420H2 dehydrogenase subunit F (fpoF, K22162)

[History]
- EC 1.5.7.2 created 2013

[References]
- Welte C and Deppenmeier U. Re-evaluation of the function of the F420 dehydrogenase in electron transport of Methanosarcina mazei. FEBS J 278:1277-87 (2011) PMID:21306561
